A compound

## Properties
- Formula: C23H25NO
- Exact mass: 331.1936
- Mol weight: 331.4507

This compound is Mahanimbine.
KEGG compound C09220
Also called: (+)-3,11-Dihydro-3,5-dimethyl-3-(4-methyl-3-pentenyl)pyrano[3,2-a]carbazole

## Cross-references
- CAS: 21104-28-9
- PubChem: 11411
- ChEBI: 6646
- KNApSAcK: C00001745
- 3DMET: B05337
- NIKKAJI: J15.919K
